Candidate Homo sapiens genes, from OCR of the figure and alias matching: SOST, LRP6, LRP5, CTNNB1, APC

Caption: Schematic Diagram of Wnt/β-catenin Signaling Pathway.
Paper: Wnt/β-catenin Signaling in Normal and Cancer Stem Cells. Kenneth C. Valkenburg, et al. Cancers (Basel). 2011 Jun;3(2):2050-2079. PMC3757404, F1
Pathway figure: Wnt/Beta-catenin Signaling Pathway
